EC 2.7.7.79: tRNA(His) guanylyltransferase

Reaction catalysed:
- a 5'-end ribonucleotide-tRNA(His) + GTP + ATP + H2O = a 5'-end phospho-guanosine-ribonucleotide-tRNA(His) + AMP + 2 diphosphate + H(+)
Other names: histidine tRNA guanylyltransferase
Comments:
- In eukarya an additional guanosine residue is added post-transcriptionally to the 5'-end of tRNA(His) molecules.
- The addition occurs opposite a universally conserved adenosine(73) and is thus the result of a non-templated 3'-5' addition reaction.
- The additional guanosine residue is an important determinant for aminoacylation by EC 6.1.1.21.
- The enzyme requires a divalent cation for activity.
- ATP activation is not required when the substrate contains a 5'-triphosphate (ppp-tRNA(His)).
Class: Transferases (EC 2.-.-.-) > Transferring phosphorus-containing groups (EC 2.7.-.-) > Nucleotidyltransferases (EC 2.7.7.-)
Rhea reactions: a 5'-end ribonucleotide-tRNA(His) + GTP + ATP + H2O = a 5'-end phospho-guanosine-ribonucleotide-tRNA(His) + AMP + 2 diphosphate + H(+) (RHEA:54564)
Cofactors recorded on its proteins: Mg(2+) (15)

Swiss-Prot proteins (15 in 14 organisms):
- Arabidopsis thaliana (Mouse-ear cress): THG1 (F4IRQ5), THG2 (F4ISV6)
- Bos taurus (Bovine): THG1L (Q05B50)
- Candida glabrata (strain ATCC 2001 / BCRC 20586 / JCM 3761 / NBRC 0622 / NRRL Y-65 / CBS 138) (Yeast) (Nakaseomyces glabratus): THG1 (Q6FPX3)
- Debaryomyces hansenii (strain ATCC 36239 / CBS 767 / BCRC 21394 / JCM 1990 / NBRC 0083 / IGC 2968) (Yeast) (Torulaspora hansenii): THG1 (Q6BKD4)
- Dictyostelium discoideum (Social amoeba): thg1 (Q54E29)
- Drosophila melanogaster (Fruit fly): Thg (Q9V3N8)
- Eremothecium gossypii (strain ATCC 10895 / CBS 109.51 / FGSC 9923 / NRRL Y-1056) (Yeast) (Ashbya gossypii): THG1 (Q75DJ3)
- Homo sapiens (Human): THG1L (Q9NWX6)
- Kluyveromyces lactis (strain ATCC 8585 / CBS 2359 / DSM 70799 / NBRC 1267 / NRRL Y-1140 / WM37) (Yeast) (Candida sphaerica): THG1 (Q6CW75)
- Mus musculus (Mouse): Thg1l (Q9CY52)
- Neurospora crassa (strain ATCC 24698 / 74-OR23-1A / CBS 708.71 / DSM 1257 / FGSC 987): rgt-1 (Q7SDM8)
- Rattus norvegicus (Rat): Thg1l (Q5M965)
- Saccharomyces cerevisiae (strain ATCC 204508 / S288c) (Baker's yeast): THG1 (P53215)
- Schizosaccharomyces pombe (strain 972 / ATCC 24843) (Fission yeast): thg1 (Q9Y7T3)
